Source: MetaCyc pathway diagram

Processes:
1. H2O + CO + 2 an oxidized ferredoxin [iron-sulfur] cluster => CO2 + 2 a reduced ferredoxin [iron-sulfur] cluster + 2 H+
   catalysed by: carbon monoxide dehydrogenase (CooF, CooS) (needs or is activated by C-cluster, a [4Fe-4S] iron-sulfur cluster) (inhibited by O2); acetyl-CoA decarbonylase/synthase complex α2ε2 component (CdhB, CdhA) (needs or is activated by a [4Fe-4S] iron-sulfur cluster, Zn2+, Ni2+) (inhibited by hydrogen cyanide)
2. 2 a reduced ferredoxin [iron-sulfur] cluster + 2 H+ => 2 an oxidized ferredoxin [iron-sulfur] cluster + H2
   catalysed by: ech hydrogenase (EchF, EchD, EchB, EchE, EchC, EchA); ech hydrogenase (EchB, EchF, EchC, EchA, EchD, EchE); Mbh hydrogenase (MbhL, MbhM, MbhK, MbhH, MbhJ, MbhD, MbhF, MbhN, MbhB, MbhG, MbhI, MbhC, MbhE, Mbh A)

This is the pathway hydrogen production VI

Identifier: PWY-6780
